flavanone,2-oxoglutarate:oxygen oxidoreductase (dehydrating)
KEGG reaction R02445

Equation
Naringenin + 2-Oxoglutarate + Oxygen <=> Apigenin + Succinate + CO2 + H2O

Compounds
  H2O (C00001, H2O)
  Oxygen (C00007, O2)
  CO2 (C00011, CO2)
  2-Oxoglutarate (C00026, C5H6O5)
  Succinate (C00042, C4H6O4)
  Naringenin (C00509, C15H12O5)
  Apigenin (C01477, C15H10O5)

Substrate-product pairs
  Naringenin / Apigenin (RC00717)

Pathways
  Flavonoid biosynthesis (map00941)
  Isoflavonoid biosynthesis (map00943)
  Metabolic pathways (map01100)
  Biosynthesis of secondary metabolites (map01110)

Enzymes
  flavone synthase I (EC 1.14.20.5)

Orthologs
  flavone synthase I (FNSI, K13077)

Comment
  flavone synthase I

Cross-references
  RHEA: 32758
